Pathway figure: NPHP4 antagonizes the Hippo pathway
Paper: NPHP4, a cilia-associated protein, negatively regulates the Hippo pathway. Sandra Habbig, et al. J Cell Biol. 2011 May 16;193(4):633-642. PMC3166863, F5
Candidate Homo sapiens genes, from OCR of the figure and alias matching: LATS1, LATS2, YAP1, TAFAZZIN, WWTR1, NPHP4, YWHAQ, TEAD1, TEAD2, TEAD3, TEAD4, CCN2

Caption: NPHP4 antagonizes the Hippo pathway. Active Hippo signaling leads to phosphorylation (P) and activation of the large tumor suppressor (LATS) kinase, which in turn phosphorylates YAP at Ser-127 and TAZ at Ser-89. This creates phosphoepitopes that are rapidly engaged by 14-3-3, leading to cytoplasmic retention of YAP and TAZ and the inhibition of their transcriptional activation potential. NPHP4 abrogates the interaction of large tumor suppressor with its substrates YAP and TAZ, which abolishes 14-3-3 binding and allows for nuclear translocation of YAP and TAZ.
